Reaction class: C1y-C8y:*-*:C2x+C2y+O1a-C8x+C8y+O1a; C1y-C8y:*-*:C2x+C2y+O1a-C8x+C8y+O1a
KEGG reaction class RC01305 (atom-type changes at the reaction centre, the different atoms and the matched atoms)

Substrate-product pairs:
  2,5-Dichloro-2,5-cyclohexadiene-1,4-diol / 2,5-Dichlorohydroquinone

Reactions:
  2,5-Dichloro-2,5-cyclohexadiene-1,4-diol + NAD+ <=> 2,5-Dichlorohydroquinone + NADH + H+ (R05243)

Pathways:
  Chlorocyclohexane and chlorobenzene degradation (rn00361)
  Metabolic pathways (rn01100)
  Microbial metabolism in diverse environments (rn01120)

Orthologs:
  2,5-dichloro-2,5-cyclohexadiene-1,4-diol dehydrogenase 1 [EC:1.3.1.-] (K15237)
  2,5-dichloro-2,5-cyclohexadiene-1,4-diol dehydrogenase 2 [EC:1.3.1.-] (K15238)
